Reactions and enzymes of one metabolic pathway
1. UDP-alpha-D-glucose + delphinidin 3,5-di-O-beta-D-glucoside = UDP + delphinidin 3,3',5-tri-O-beta-D-glucoside
   enzyme: delphinidin 3,5-di-O-glucoside 3'-O-glucosyltransferase (EC 2.4.1.238)
   note: natural substrates
   ids: KEGG R07912; MetaCyc RXN-8231; SABIO-RK 13276,13277; BRENDA BR48515
2. UDP-alpha-D-glucose + delphinidin 3-O-glucosyl-5-O-(6-O-caffeoylglucoside) = UDP + delphinidin 3-O,3'-O-di-beta-D-glucosyl-5-O-(6-O-caffeoyl-beta-D-glucoside)
   enzyme: delphinidin 3,5-di-O-glucoside 3'-O-glucosyltransferase (EC 2.4.1.238); anthocyanidin 3-O-glucoside 5-O-glucosyltransferase (EC 2.4.1.298)
   note: natural substrates
   ids: KEGG R07923; MetaCyc RXN-8234; BRENDA BS374826
3. UDP-alpha-D-glucose + delphinidin 3-O-beta-D-glucoside = UDP + delphinidin 3,5-di-O-beta-D-glucoside
   enzyme: anthocyanidin 3-O-glucoside 5-O-glucosyltransferase (EC 2.4.1.298)
   note: natural substrates
   ids: KEGG R07911; MetaCyc RXN-8228; BRENDA BS422098
4. delphinidin 3,5-di-O-beta-D-glucoside + caffeoyl-CoA = CoA + delphinidin 3-O-beta-D-glucosyl-5-O-(6-O-caffeoyl-beta-D-glucoside)
   enzyme: anthocyanin 5-(6'''-hydroxycinnamoyltransferase) (EC 2.3.1.153)
   note: natural substrates
   ids: KEGG R07944; MetaCyc RXN-8233; BRENDA BS7663
5. delphinidin 3,3,5-tri-O-beta-D-glucoside + (E)-caffeoyl-CoA = delphinidin 3-O-glucosyl-5-O-(caffeoylglucoside-3'-O-glucoside) + coenzyme A
   enzyme:  (EC 2.3.1)
   note: natural substrates
   ids: MetaCyc RXN-8232
6. delphinidin 3-O-glucosyl-5-O-(caffeoylglucoside-3'-O-glucoside) + (E)-caffeoyl-CoA = gentiodelphin + coenzyme A
   enzyme:  (EC 2.3.1)
   note: natural substrates
   ids: MetaCyc RXN-8235
Gene names in square brackets are Swiss-Prot proteins with that EC number.

Pathway: gentiodelphin biosynthesis (MetaCyc pathway; reactions matched in BKMS-react)